Kinetic measurements of one enzymatic reaction
Bellis perennis: glucuronosyltransferase (EC 2.4.1.17), UGAT (Q5NTH0). Source: UDP-glucuronic Acid:Anthocyanin Glucuronosyltransferase from Red Daisy (Bellis perennis) Flowers (PMID 15509561).
  forward direction; rate law Reversible Michaelis-Menten; pH 7, 30 °C; Km(Cyanidin 3-O-(6-O-malonyl-beta-D-glucoside)) 1.9e-05 ± 7e-06 M, kcat/Km(Cyanidin 3-O-(6-O-malonyl-beta-D-glucoside)) 1.8e+06 M^-1 s^-1, concentration(UDPglucuronate) 0.000774 M, Km(UDPglucuronate) 0.000476 ± 0.000101 M, kcat/Km(UDPglucuronate) 7e+04 M^-1 s^-1, kcat 34 ± 7 s^-1, concentration(Cyanidin 3-O-(6-O-malonyl-beta-D-glucoside)) 0.00012 M
  forward direction; rate law Reversible Michaelis-Menten; recombinant; pH 7, 30 °C; Km(UDPglucuronate) 0.000497 ± 9.1e-05 M, concentration(Cyanidin 3-O-(6-O-malonyl-beta-D-glucoside)) 0.00012 M, concentration(UDPglucuronate) 0.000774 M, kcat 35 ± 6 s^-1, Km(Cyanidin 3-O-(6-O-malonyl-beta-D-glucoside)) 3.2e-05 ± 7e-06 M, kcat/Km(UDPglucuronate) 7e+04 M^-1 s^-1, kcat/Km(Cyanidin 3-O-(6-O-malonyl-beta-D-glucoside)) 1.1e+06 M^-1 s^-1

Reaction: UDPglucuronate + Cyanidin 3-O-(6-O-malonyl-beta-D-glucoside) <-> UDP + Cyanidin 3-O-beta-2-O-beta-glucuronosyl-6-O-malonylglucopyranoside (SABIO-RK)